MNXR179736: glycosyl transferase family 1 protein

Reaction: GDP + G00006 = GDP-alpha-D-mannose + G10526
Not balanced or not checked.
Compounds:
- GDP (MNXM1103285; chebi:58189), C10H12N5O11P2, charge -3, SMILES NC1=NC2=C(N=CN2[C@@H]2O[C@H](COP(=O)([O-])OP(=O)([O-])[O-])[C@@H](O)[C@H]2O)C(=O)N1
- G00006 (MNXM512171; seedM:cpd29764)
- GDP-alpha-D-mannose (MNXM1104188; chebi:57527), C16H23N5O16P2, charge -2, SMILES NC1=NC2=C(N=CN2[C@@H]2O[C@H](COP(=O)([O-])OP(=O)([O-])O[C@H]3O[C@H](CO)[C@@H](O)[C@H](O)[C@@H]3O)[C@@H](O)[C@H]2O)C(=O)N1
- G10526 (MNXM9326; keggG:G10526)
EC numbers: 2.4.1.131 (GDP-Man:Man3GlcNAc2-PP-dolichol alpha-1,2-mannosyltransferase)

The same reaction in each source database:
- ModelSEED rxn31300 (glycosyl transferase family 1 protein; R_R06128_c): GDP-mannose + G10526 = GDP + G00006
